MNXR155213: reaction in the MetaNetX namespace

Reaction: CMP + Ceramide 1-phosphate(2-) = (2-aminoethyl)phosphonate + N-acylsphingosine
Not balanced or not checked.
Compounds:
- CMP (MNXM1103302; chebi:60377), C9H12N3O8P, charge -2, SMILES NC1=NC(=O)N([C@@H]2O[C@H](COP(=O)([O-])[O-])[C@@H](O)[C@H]2O)C=C1
- Ceramide 1-phosphate(2-) (MNXM741447; biggM:crmp_cho)
- (2-aminoethyl)phosphonate (MNXM1692; chebi:57418), C2H8NO3P, charge 0, SMILES [NH3+]CCP(=O)([O-])O
- N-acylsphingosine (MNXM726199; biggM:crm_cho), C19H36NO3*, charge 0, SMILES [*]C(=O)N[C@@H](CO)[C@H](O)/C=C/CCCCCCCCCCCCC

The same reaction in each source database:
- BiGG CERMT: CMP C9H12N3O8P + Ceramide 1-phosphate(2-) = 2-Aminoethylphosphonate + N-acylsphingosine
